Reaction: zymosterone [side 1] = zymosterone [side 2]
Mass and charge balanced. Transport between compartments.

The same reaction in each source database:
- ModelSEED: 5alpha-cholesta-8,24-dien-3-one [inside] = 5alpha-cholesta-8,24-dien-3-one [outside]

Names: TR_met524_c_v; TR_met524_c_r

Source identifiers: ModelSEED rxn33719, ModelSEED rxn33720
MetaNetX MNXR180361
